EC 1.1.1.202, 1,3-propanediol dehydrogenase (SABIO-RK enzyme)
Other names: propane-1,3-diol:NAD+ 1-oxidoreductase; 3-hydroxypropionaldehyde reductase; 1,3-PD:NAD+ oxidoreductase; 1,3-propanediol:NAD+ oxidoreductase; 1,3-propanediol dehydrogenase
Class: Oxidoreductases > Acting on the CH-OH group of donors > With NAD(+) or NADP(+) as acceptor

Reactions measured:
- NAD+ + 1-Propanol <-> NADH + H+ + Propanal
- NAD+ + 1,3-Propanediol <-> NADH + H+ + 3-Hydroxypropanal
- NADH + H+ + Glyceraldehyde <-> NAD+ + Glycerol